Secondary metabolite biosynthesis in Penicillium arizonense

Class: Secondary metabolite biosynthesis

Member: Atrochrysone carboxylic acid decarboxylase, gene PENARI_c029G11359, UniProt A0A1F5L592, EC 4.1.1.-
  (3R)-atrochrysone 2-carboxylate + H(+) => (3R)-atrochrysone + CO2 [RHEA:64264] PMID:31028901
  Function: Atrochrysone carboxylic acid decarboxylase; part of the gene cluster that mediates the biosynthesis of anthraquinones, compounds noted for their medicinal applications as antiviral, laxative, anti-inflammatory, immunosuppressive and antitumor agents (PubMed:31028901). Within the pathway, the atrochrysone carboxylic acid decarboxylase is responsible for the decarboxylation of atrochrysone carboxylic acid to yield atrochrysone (PubMed:31028901).
  Evidence for the pathway: experimental (PMID:31028901)
